Insulin glargine and lixisenatide
KEGG drug D11034
Also called: Insulin glargine (genetical recombination) and lixisenatide; Soliqua (TN)

Properties
  Component: Insulin glargine, Lixisenatide

Efficacy
  Antidiabetic

Diseases
  Type 2 diabetes mellitus

Targets
  INSR (CD220)
  GLP1R

Pathways of the targets
  Insulin signaling pathway (hsa04910)
  Insulin secretion (hsa04911)
  Type II diabetes mellitus (hsa04930)
  Insulin resistance (hsa04931)

Class
  Antidiabetic agent
  DG01636  Insulin preparation
  DG03229  Combination of insulin analog and GLP-1 receptor agonist

Classification
  Anatomical Therapeutic Chemical (ATC) classification > A ALIMENTARY TRACT AND METABOLISM > A10 DRUGS USED IN DIABETES > A10A INSULINS AND ANALOGUES > A10AE Insulins and analogues for injection, long-acting > A10AE54 Insulin glargine and lixisenatide
  USP drug classification > Blood Glucose Regulators > Antidiabetic Combinations > Insulin Glargine/ Lixisenatide
  Therapeutic category of drugs in Japan > 3  Agents affecting metabolism > 39  Other agents affecting metabolism > 396  Antidiabetic agents > 3969  Others
  Drug groups > Antidiabetic agent > DG01636  Insulin preparation > DG03229  Combination of insulin analog and GLP-1 receptor agonist
  Drug classes > Antidiabetic agent > DG01636  Insulin preparation
  Target-based classification of drugs > G Protein-coupled receptors > Secretin receptor family > Glucagon > GLP1R
  Target-based classification of drugs > Protein kinases > Receptor tyrosine kinases (RTK) > INSR family > INSR (CD220)
  New drug approvals in Europe [br08329.html] > European public assessment reports (EPAR) authorised medicine

Comment
  Therapeutic category: 3969
  ATC code: A10AE54
  Product: D11034<JP/US>

Cross-references
  PubChem: 350078353
